RHEA:71275: taurolithocholate 3-sulfate(out) + 2 Na(+)(out) = taurolithocholate 3-sulfate(in) + 2 Na(+)(in)

Left side:
- taurolithocholate 3-sulfate [taurolithocholic acid sulfate(2−)] (outside): CHEBI:58301; formula C26H43NO8S2, charge -2; SMILES C[C@H](CCC(=O)NCCS(=O)(=O)[O-])[C@H]1CC[C@H]2[C@@H]3CC[C@@H]4C[C@H](OS(=O)(=O)[O-])CC[C@]4(C)[C@H]3CC[C@]12C
- 2 x Na(+) [sodium(1+)] (outside): CHEBI:29101; formula Na, charge 1; SMILES [Na+]
Right side:
- taurolithocholate 3-sulfate [taurolithocholic acid sulfate(2−)] (inside): CHEBI:58301; formula C26H43NO8S2, charge -2; SMILES C[C@H](CCC(=O)NCCS(=O)(=O)[O-])[C@H]1CC[C@H]2[C@@H]3CC[C@@H]4C[C@H](OS(=O)(=O)[O-])CC[C@]4(C)[C@H]3CC[C@]12C
- 2 x Na(+) [sodium(1+)] (inside): CHEBI:29101; formula Na, charge 1; SMILES [Na+]
Reaction SMILES (left to right): [H][C@]12CC[C@]3([H])[C@]([H])(CC[C@@]4(C)[C@@]3([H])CC[C@]4([H])[C@H](C)CCC(=O)NCCS(=O)(=O)[O-])[C@@]1(C)CC[C@@H](OS(=O)(=O)[O-])C2.[Na+].[Na+]>>[H][C@]12CC[C@]3([H])[C@]([H])(CC[C@@]4(C)[C@@]3([H])CC[C@]4([H])[C@H](C)CCC(=O)NCCS(=O)(=O)[O-])[C@@]1(C)CC[C@@H](OS(=O)(=O)[O-])C2.[Na+].[Na+]
Status: approved, transport across a membrane, chemically balanced.
Cross-references: Reactome R-HSA-433089.3

Enzymes curated in Swiss-Prot (4 proteins, 4 organisms):
- Homo sapiens (Human): SLC10A6, Sodium-dependent organic anion transporter (Q3KNW5; experimental; PMID:17491011)
- Bos taurus (Bovine): SLC10A6, Sodium-dependent organic anion transporter (A6QP84; by similarity)
- Mus musculus (Mouse): Slc10a6, Sodium-dependent organic anion transporter (Q9CXB2; by similarity)
- Rattus norvegicus (Rat): Slc10a6, Sodium-dependent organic anion transporter (Q70EX6; by similarity)

Literature: PMID:17491011
